N-methyladenosine
Rattus norvegicus, Comparative Toxicogenomics Database, MeSH C010223

Interactions in context:
- METTL3 inhibits the reaction [N-methyladenosine results in decreased expression of MCL1 mRNA] (PMID 36260529)
- METTL3 inhibits the reaction [N-methyladenosine results in decreased expression of SETD2 mRNA alternative form] (PMID 36260529)

Effects on cell and tissue processes:
- METTL3 inhibits the reaction [N-methyladenosine results in increased positive regulation of apoptotic process], in Trophoblasts (PMID 36260529)
- [[Selenium deficiency co-treated with T-2 Toxin] affects purine nucleoside metabolic process] which results in decreased abundance of N-methyladenosine, in Heart (PMID 38796086)
- [Lead affects RNA methylation] which results in increased abundance of N-methyladenosine, in Hippocampus, Neurons, Cells, Cultured (PMID 37269892)
- [sodium arsenite results in increased RNA methylation] which results in increased abundance of N-methyladenosine, in Liver (PMID 37730054)
